Kinetic measurements of one enzymatic reaction
Escherichia coli: Aldehyde-lyases (EC 4.1.2).
  - forward direction; recombinant; pH 8.5, 30 °C; concentration(D-Fructose 6-phosphate) 0 to 0.05 M, Vmax 0.0001167 mol s^-1 g^-1, Km(D-Fructose 6-phosphate) 0.009 M
  - forward direction; rate law Competitive inhibition; recombinant; pH 8.5, 30 °C; Ki(Arabinose 5-phosphate) 7e-05 M, concentration(D-Fructose 6-phosphate) 0 to 0.05 M
Escherichia coli: Aldehyde-lyases (EC 4.1.2), fsaA (P78055). Source: Fructose-6-phosphate aldolase is a novel class I aldolase from Escherichia coli and is related to a novel group of bacterial transaldolases (PMID 11120740).
  - reverse direction; recombinant; pH 8.5, 30 °C; Km(Dihydroxyacetone) 0.035 M, Vmax 0.00075 mol s^-1 g^-1, concentration(Dihydroxyacetone) 0 to 0.05 M, Km(D-Glyceraldehyde 3-phosphate) 0.0008 M, concentration(D-Glyceraldehyde 3-phosphate) 0 to 0.003 M
  - forward direction; inhibited by Phosphate; rate law Competitive inhibition; recombinant; pH 8.5, 30 °C; Ki(Phosphate) 0.00022 M, concentration(D-Fructose 6-phosphate) 0 to 0.05 M, concentration(Phosphate) 0 to 0.005 M

Reaction: D-Fructose 6-phosphate <-> D-Glyceraldehyde 3-phosphate + Dihydroxyacetone (SABIO-RK)